Automatic matches of the figure's words to Homo sapiens gene names (unchecked): PTS, ATP8A2, PAEP, PREP, PTPN22, MAEA, GP6, F11, PTCRA, MTG1, PTGER4, LNCAROD, FLVCR1, DECR1, RASA1, RGS6

Caption: Overview of relevant metabolic pathways, bottlenecks, metabolites, and enzymes involved in protocatechuic acid formation via both DSD (red arrow) and PobA/UbiC (purple arrow) from the shikimate pathway for aromatic amino acid metabolism in E. coli. Dashed arrows indicate a multistep enzymatic pathway. 3-dehydroshikimic acid, 3-DHS; acetate kinase, AckA; aldehyde/alcohol dehydrogenase, AdhE; α-ketoglutarate, AKG; 3-dehydroquinate synthase, AroB; 3-dehydroquinate dehydratase, AroD; 3-deoxy-7-phosphoheptulonate synthase, AroF, AroH, and AroG; aspartate aminotransferase, AspC; adenosine triphosphate, ATP; 3-dehydroshikimate dehydratase, DSD; erythrose 4-phosphate, E4P; 3-deoxy-D-arabino-heptulosonic acid 7-phosphate, DAHP; Embden–Meyerhof–Parnas, EMP; flavin adenine dinucleotide reduced form, FADH2; glutamate, Glu; guanosine triphosphate, GTP; nicotinamide adenine dinucleotide reduced form, NADH; nicotinamide adenine dinucleotide phosphate reduced form, NADPH; protocatechuic acid, PCA; phosphoenolpyruvate, PEP; pyruvate formate-lyase, pflB; p-hydroxybenzoic acid, pHBA; phenylalanine, Phe; phosphate, Pi; pyrophosphate, PPi; pentose phosphate pathway, PPP; p-hydroxybenzoate hydroxylase, PobA; 5-phosphoribosyl 1-pyrophosphate, PRPP; phosphate acetyltransferase, Pta; tricarboxylic acid cycle, TCA cycle; tryptophan, Trp; tyrosine, Tyr; tyrosine aminotransferase, TyrB; chorismate lyase, UbiC.
Paper: Enhanced Protocatechuic Acid Production From Glucose Using Pseudomonas putida 3-Dehydroshikimate Dehydratase Expressed in a Phenylalanine-Overproducing Mutant of Escherichia coli. Oliver Englund Örn, et al. Front Bioeng Biotechnol. 2021;9:695704. PMC8264583, F1
Pathway figure: Enhanced Protocatechuic Acid Production From Glucose Using Pseudomonas putida 3-Dehydroshikimate Dehydratase Expressed in a Phenylalanine-Overproducing Mutant of Escherichia coli
